Drug: Timolol maleate (JP18/USP)
KEGG drug D00603
Also called: Blocadren (TN); Istalol (TN); Timoptic (TN)

## Properties
* Formula: C13H24N4O3S. C4H4O4
* Exact mass: 432.1679
* Mol weight: 432.49

## Efficacy
* Antiglaucoma, beta-Adrenergic receptor antagonist

## Diseases
* Open-angle glaucoma

## Targets
* ADRB1
* ADRB2

## Pathways of the targets
* Calcium signaling pathway (hsa04020)
* cGMP-PKG signaling pathway (hsa04022)
* cAMP signaling pathway (hsa04024)
* Neuroactive ligand-receptor interaction (hsa04080)
* Adrenergic signaling in cardiomyocytes (hsa04261)

## Metabolism
* Enzyme: CYP2D6

## Class
* Cardiovascular agent
* DG01466  Adrenergic receptor antagonist
* DG01464  beta-Adrenergic receptor antagonist (Beta blocker)
* Ophthalmic agent
* DG03201  Intraocular pressure lowering agent
* Metabolizing enzyme substrate
* DG01644  CYP2D6 substrate

## Products
* TIMOLOL HEMIHYDRATE (Somerset Therapeutics), TIMOLOL MALEATE (A-S Medication Solutions), TIMOLOL MALEATE (A-S Medication Solutions), TIMOLOL MALEATE (Amneal Pharmaceuticals NY LLC), TIMOLOL MALEATE (Armas Pharmaceuticals), TIMOLOL MALEATE (Athem LLC), TIMOLOL MALEATE (Aurobindo Pharma Limited), TIMOLOL MALEATE (BAUSCH & LOMB INCORPORATED), TIMOLOL MALEATE (Bausch & Lomb Americas), TIMOLOL MALEATE (Bausch & Lomb Americas), TIMOLOL MALEATE (Bausch & Lomb Americas), TIMOLOL MALEATE (Bausch & Lomb Americas), TIMOLOL MALEATE (Bausch & Lomb Incorporated), TIMOLOL MALEATE (Caplin Steriles Limited), TIMOLOL MALEATE (First Nation Group), TIMOLOL MALEATE (Ingenus Pharmaceuticals), TIMOLOL MALEATE (Leading Pharma), TIMOLOL MALEATE (Lifestar Pharma LLC), TIMOLOL MALEATE (Micro Labs Limited), TIMOLOL MALEATE (Micro Labs Limited), TIMOLOL MALEATE (Mylan Pharmaceuticals), TIMOLOL MALEATE (NorthStar RxLLC), TIMOLOL MALEATE (Oceanside Pharmaceuticals), TIMOLOL MALEATE (Oceanside Pharmaceuticals), TIMOLOL MALEATE (Pacific Pharma), TIMOLOL MALEATE (Rising Pharma Holdings), TIMOLOL MALEATE (Rising Pharma Holdings), TIMOLOL MALEATE (Sandoz), TIMOLOL MALEATE (Somerset Therapeutics), TIMOLOL MALEATE (Somerset Therapeutics), TIMOLOL MALEATE OPHTHALMIC GEL FORMING SOLUTION (FOSUN PHARMA USA), TIMOLOL MALEATE OPHTHALMIC GEL FORMING SOLUTION (Gland Pharma Limited), TIMOLOL MALEATE OPHTHALMIC GEL FORMING SOLUTION 0.25% (Dr. Reddy's Laboratories), TIMOLOL MALEATE OPHTHALMIC GEL FORMING SOLUTION 0.25% (NorthStar RxLLC), TIMOLOL MALEATE OPHTHALMIC GEL FORMING SOLUTION, 0.25% (Alembic Pharmaceuticals Limited), TIMOLOL MALEATE OPHTHALMIC GEL FORMING SOLUTION, 0.25% (Alembic Pharmaceuticals), TIMOPTIC IN OCUDOSE (Nordic Pharma)

## Classification
* Anatomical Therapeutic Chemical (ATC) classification > C CARDIOVASCULAR SYSTEM > C07 BETA BLOCKING AGENTS > C07A BETA BLOCKING AGENTS > C07AA Beta blocking agents, non-selective > C07AA06 Timolol
* Anatomical Therapeutic Chemical (ATC) classification > S SENSORY ORGANS > S01 OPHTHALMOLOGICALS > S01E ANTIGLAUCOMA PREPARATIONS AND MIOTICS > S01ED Beta blocking agents > S01ED01 Timolol
* USP drug classification > Antimigraine Agents > Antimigraine Agents, Other > Timolol
* USP drug classification > Cardiovascular Agents > Beta-adrenergic Blocking Agents > Non-Selective > Timolol
* USP drug classification > Ophthalmic Agents > Intraocular Pressure Lowering Agents > Beta-adrenergic Blocking Agents, Ophthalmic > Timolol
* Therapeutic category of drugs in Japan > 1  Agents affecting nervous system and sensory organs > 13  Agents affecting sensory organs > 131  Ophthalmic agents > 1319  Others
* Drug groups > Cardiovascular agent > DG01466  Adrenergic receptor antagonist > DG01464  beta-Adrenergic receptor antagonist (Beta blocker) > DG00306  Timolol
* Drug groups > Ophthalmic agent > DG03201  Intraocular pressure lowering agent > DG00306  Timolol
* Drug groups > Metabolizing enzyme substrate > DG01644  CYP2D6 substrate > DG00306  Timolol
* Drug classes > Ophthalmic agent > DG03201  Intraocular pressure lowering agent
* Target-based classification of drugs > G Protein-coupled receptors > Rhodopsin family > Adrenaline > ADRB1
* Target-based classification of drugs > G Protein-coupled receptors > Rhodopsin family > Adrenaline > ADRB2
* Drugs listed in the Japanese Pharmacopoeia > Chemicals
* Drug metabolizing enzymes and transporters [br08309.html] > Drug metabolizing enzymes

## Comment
* Propranolol derivative
* Therapeutic category: 1319
* ATC code: C07AA06 S01ED01
* Chemical structure group: DG00306
* Product (DG00306): D00378<US> D00603<JP/US>
* Product (mixture): D07505<JP> D08493<JP/US> D09815<JP> D10298<JP/US> D10512<JP> D10569<JP>

## Cross-references
* CAS: 26921-17-5
* PubChem: 7847669
* LigandBox: D00603
* NIKKAJI: J353.618A
